Organism: Escherichia coli K-12 MG1655
General function: plasma membrane

## Gene Ontology
Function: integral component of membrane; plasma membrane

Protein: Inner membrane protein YbaN (ybaN, b0468, UniProt P0AAR5)